A KEGG ortholog group

Name of this ortholog: Aeromonas phage endonuclease
KEGG ortholog K27631
